Pathway: peptidoglycan recycling
Organism: Xanthomonas campestris pv. campestris (strain ATCC 33913 / DSM 3586 / NCPPB 528 / LMG 568 / P 25)

Class: Cell wall biogenesis

Member: Anhydro-N-acetylmuramic acid kinase, gene anmK (XCC3843), UniProt Q8P473, EC 2.7.1.170
  1,6-anhydro-N-acetyl-beta-muramate + ATP + H2O = N-acetyl-D-muramate 6-phosphate + ADP + H(+) [RHEA:24952]
  Function: Catalyzes the specific phosphorylation of 1,6-anhydro-N-acetylmuramic acid (anhMurNAc) with the simultaneous cleavage of the 1,6-anhydro ring, generating MurNAc-6-P. Is required for the utilization of anhMurNAc either imported from the medium or derived from its own cell wall murein, and thus plays a role in cell wall recycling.
  Evidence for the pathway: by sequence model
Member: Beta-hexosaminidase, gene nagZ (XCC1283), UniProt Q8PB42, EC 3.2.1.52
  Hydrolysis of terminal non-reducing N-acetyl-D-hexosamine residues in N-acetyl-beta-D-hexosaminides.
  Location: Cytoplasm
  Function: Plays a role in peptidoglycan recycling by cleaving the terminal beta-1,4-linked N-acetylglucosamine (GlcNAc) from peptide-linked peptidoglycan fragments, giving rise to free GlcNAc, anhydro-N-acetylmuramic acid and anhydro-N-acetylmuramic acid-linked peptides.
  Evidence for the pathway: by sequence model
